C1b-C2b:*-*:C1b+C1b-C1b+C2b; C1b-C2b:*-*:C1b+C2c-C2b+C2c
KEGG reaction class RC02080 (atom-type changes at the reaction centre, the different atoms and the matched atoms)

Substrate-product pairs:
* 1'-Hydroxy-gamma-carotene / 1'-Hydroxytorulene
* 3,4-Dehydrorhodopin / 1-Hydroxy-1,2-dihydrolycopene
* Rhodovibrin / Hydroxyspirilloxanthin
* Chloroxanthin / Demethylspheroidene

Reactions:
* 1'-Hydroxy-gamma-carotene <=> 1'-Hydroxytorulene (R07517)
* 1-Hydroxy-1,2-dihydrolycopene + Acceptor <=> 3,4-Dehydrorhodopin + Reduced acceptor (R07520)
* Rhodovibrin <=> Hydroxyspirilloxanthin (R07523)
* Chloroxanthin <=> Demethylspheroidene (R07534)

Pathways:
* Carotenoid biosynthesis (rn00906)
* Metabolic pathways (rn01100)
* Biosynthesis of secondary metabolites (rn01110)

Orthologs:
* 1-hydroxycarotenoid 3,4-desaturase [EC:1.3.99.27] (K09845)
